Pathway: GMP biosynthesis
Organism: Bacteroides fragilis (strain YCH46)

Class: Purine metabolism

Sub-pathway: GMP from XMP (L-Gln route)
Step 1 of 1: GMP synthase [glutamine-hydrolyzing], gene guaA (BF0969), UniProt Q64XQ7, EC 6.3.5.2
  XMP + L-glutamine + ATP + H2O = GMP + L-glutamate + AMP + diphosphate + 2 H(+) [RHEA:11680]
  Evidence for the pathway: by sequence model
